NTN4 (Homo sapiens): relations recorded in Comparative Toxicogenomics Database
This database curates links between chemicals and genes. Its gene-to-gene pairs are inferred by rule, often only because both genes are linked to the same chemical, so the cited papers may not show a direct effect.

NTN4 has its expression controlled by ESR2 [PMID 20404318]; NOG [PMID 27188386].
NTN4 has its state changed by AQP7 [PMID 11972053, 32406909]; AQP9 [PMID 11972053, 19341753, 32406909]; AS3MT [PMID 28537708, 32406909]; CTSL [PMID 23968587, 32406909]; GSTO1 [PMID 16930657, 32406909]; PNP [PMID 12928150, 19248796, 32406909]; SLCO1B1 [PMID 16479312, 32406909].
NTN4 is affected by 17beta-estradiol [PMID 20106945, 20404318, 22574217, 25321415]; 2,3,7,8-tetrachlorodibenzodioxine [PMID 20106945, 21632981, 32109520]; 2-palmitoylglycerol [PMID 37199045]; 3,3',4,4',5-pentachlorobiphenyl [PMID 29947894]; 5-fluorouracil [PMID 17039268]; Enterolactone [PMID 19167446]; Gold [PMID 29705079]; N(alpha)-methyl-L-tryptophan [PMID 31054353]; N-methyl-4-phenylpyridinium [PMID 25234470]; Resveratrol [PMID 19167446]; Silver [PMID 26014281]; aflatoxin B1 [PMID 20106945, 27153756]; all-trans-retinoic acid [PMID 23724009, 23830798]; aristolochic acid A [PMID 33212167]; arsenite(3-) [PMID 32406909]; benzo[a]pyrene [PMID 20106945, 21632981, 27901495]; benzo[a]pyrene diol epoxide I [PMID 19150397, 20382639]; bisphenol A [PMID 25181051, 32365465, 36232920]; butanal [PMID 26079696]; clothianidin [PMID 31626844]; cobalt dichloride [PMID 19320972]; copper(II) sulfate [PMID 19549813]; coumestrol [PMID 19167446]; cyclosporin A [PMID 20106945, 25562108, 27989131]; dicrotophos [PMID 28302478].
NTN4 is affected by dinophysistoxin 1 [PMID 28939011]; dioxygen [PMID 26516004]; disodium selenite [PMID 24383545]; dorsomorphin [PMID 27188386]; doxorubicin [PMID 25529476, 29803840]; entinostat [PMID 26272509, 27188386]; folic acid [PMID 17320366]; formaldehyde [PMID 27664576]; graphene oxide [PMID 33219560, 33219580]; hydrogen peroxide [PMID 20044591]; leflunomide [PMID 28988120]; mercury dibromide [PMID 26272509]; mifepristone [PMID 17584828]; p-chloromercuribenzoic acid [PMID 26272509, 27188386]; panobinostat [PMID 26272509, 27188386]; paracetamol [PMID 21420995, 26690555, 29067470, 33387578]; perfluorononanoic acid [PMID 32588087]; phenobarbital [PMID 19159669]; quercetin [PMID 21632981]; silicon dioxide [PMID 25895662]; sunitinib [PMID 31533062]; temozolomide [PMID 31758290]; trichostatin A [PMID 24935251, 26272509, 26705709, 27188386]; triclosan [PMID 30510588]; urethane [PMID 28818685].
NTN4 is affected by valproic acid [PMID 19101580, 29154799].
NTN4 is in a complex with G3BP1.